MNXR113317: cholesterol:NAD+ 3-oxidoreductase

Reaction: NADH + H(+) + cholest-4-en-3-one = cholesterol + NAD(+)
Mass and charge balanced.
Compounds:
- NADH (MNXM10; chebi:57945), C21H27N7O14P2, charge -2, SMILES NC(=O)C1=CN([C@@H]2O[C@H](COP(=O)([O-])OP(=O)([O-])OC[C@H]3O[C@@H](N4C=NC5=C4N=CN=C5N)[C@H](O)[C@@H]3O)[C@@H](O)[C@H]2O)C=CC1
- H(+) (MNXM1; mnx:PROTON), H, charge 1, SMILES [H+]
- cholest-4-en-3-one (MNXM973; chebi:16175), C27H44O, charge 0, SMILES CC(C)CCC[C@@H](C)[C@H]1CC[C@H]2[C@@H]3CCC4=CC(=O)CC[C@]4(C)[C@H]3CC[C@]12C
- cholesterol (MNXM726122; chebi:16113), C27H46O, charge 0, SMILES CC(C)CCC[C@@H](C)[C@H]1CC[C@H]2[C@@H]3CC=C4C[C@@H](O)CC[C@]4(C)[C@H]3CC[C@]12C
- NAD(+) (MNXM8; chebi:57540), C21H26N7O14P2, charge -1, SMILES NC(=O)C1=CC=C[N+]([C@@H]2O[C@H](COP(=O)([O-])OP(=O)([O-])OC[C@H]3O[C@@H](N4C=NC5=C4N=CN=C5N)[C@H](O)[C@@H]3O)[C@@H](O)[C@H]2O)=C1
EC numbers: 1.1.1.145 (3beta-hydroxy-Delta(5)-steroid dehydrogenase); 5.3.3.1 (steroid Delta-isomerase)

The same reaction in each source database:
- KEGG R09920 (cholesterol:NAD+ 3-oxidoreductase; cholest-4-en-3-one delta5-delat4-isomerase): Cholesterol + NAD+ <=> Cholest-4-en-3-one + NADH + H+
- ModelSEED rxn16758 (cholesterol:NAD+ 3-oxidoreductase; R09920; cholest-4-en-3-one delta5-delat4-isomerase): NAD + Cholesterol = NADH + H+ + Cholestenone
